Pyridoxal 5'-phosphate salvage in Psychromonas ingrahamii (strain DSM 17664 / CCUG 51855 / 37)

Class: Cofactor metabolism

Sub-pathway: pyridoxal 5'-phosphate from pyridoxamine 5'-phosphate
Step 1 of 1: Pyridoxine/pyridoxamine 5'-phosphate oxidase, gene pdxH (Ping_1481), UniProt A1SUY2, EC 1.4.3.5
  pyridoxamine 5'-phosphate + O2 + H2O = pyridoxal 5'-phosphate + H2O2 + NH4(+) [RHEA:15817]
  pyridoxine 5'-phosphate + O2 = pyridoxal 5'-phosphate + H2O2 [RHEA:15149]
  Cofactors: FMN
  Evidence for the pathway: by sequence model

Sub-pathway: pyridoxal 5'-phosphate from pyridoxine 5'-phosphate
Step 1 of 1: Pyridoxine/pyridoxamine 5'-phosphate oxidase, gene pdxH (Ping_1481), UniProt A1SUY2, EC 1.4.3.5
  pyridoxamine 5'-phosphate + O2 + H2O = pyridoxal 5'-phosphate + H2O2 + NH4(+) [RHEA:15817]
  pyridoxine 5'-phosphate + O2 = pyridoxal 5'-phosphate + H2O2 [RHEA:15149]
  Cofactors: FMN
  Function: Catalyzes the oxidation of either pyridoxine 5'-phosphate (PNP) or pyridoxamine 5'-phosphate (PMP) into pyridoxal 5'-phosphate (PLP).
  Evidence for the pathway: by sequence model
